DNF3 (SGD:S000004772)
GO-CAM causal activity model. Organism: Saccharomyces cerevisiae S288C.

Annotated activities:
- DNF3 acts in phospholipid translocation [PMID 16452632]
- DNF3 has phosphatidylcholine flippase activity [PMID 16452632]
- DNF3 has phosphatidylethanolamine flippase activity [PMID 16452632]
- DNF3 has phosphatidylserine flippase activity [PMID 16452632]
Other statements:
- DNF3 (located in endoplasmic reticulum) [PMID 26928762]
- DNF3 (located in mating projection tip membrane) [PMID 25378585]
- DNF3 (located in trans-Golgi network transport vesicle) [PMID 12221123]
- DNF3 (located in trans-Golgi network) [PMID 17093059]